Compound: Lenthionine
KEGG compound C08382
Also called: 1,2,3,5,6-Pentathiepane

Properties:
Formula: C2H4S5
Exact mass: 187.8917
Mol weight: 188.3782

Cross-references:
CAS: 292-46-6
PubChem: 10578
ChEBI: 6408
KNApSAcK: C00001256
NIKKAJI: J5.458E
